SIN4 (SGD:S000005180)
GO-CAM causal activity model. Organism: Saccharomyces cerevisiae S288C.

Annotated activities:
- SIN4 has RNA polymerase II-specific DNA-binding transcription factor binding [direct assay: PMID 20308326]
- SIN4 acts in regulation of establishment of protein localization to chromosome (part of cellular response to heat; input RPO21) [mutant phenotype: PMID 23447536]
- SIN4 acts in RNA polymerase II preinitiation complex assembly [mutant phenotype: PMID 12482986]
- SIN4 acts in positive regulation of transcription by RNA polymerase II [mutant phenotype: PMID 12558798]
- SIN4 acts in regulation of establishment of protein localization to chromosome (part of cellular response to heat; input core mediator complex) [genetic interaction, mutant phenotype: PMID 23447536]
- SIN4 acts in negative regulation of transcription by RNA polymerase II [mutant phenotype: PMID 16452140]
Other statements:
- SIN4 (part of core mediator complex) [direct assay: PMID 9891034]
- SIN4 (part of mediator complex) [direct assay: PMID 9891034]